Organism: Chlorobiales
Source: RegPrecise 3
Regulator type: RNA regulatory element
Genomes: Chlorobium limicola DSM 245 (2 genes); Chlorobium phaeobacteroides DSM 266 (2 genes); Prosthecochloris vibrioformis DSM 265 (2 genes); Prosthecochloris aestuarii DSM 271 (2 genes); Pelodictyon luteolum DSM 273 (3 genes); Pelodictyon phaeoclathratiforme BU-1 (3 genes); Chlorobium phaeobacteroides BS1 (2 genes); Chlorobium chlorochromatii CaD3 (1 genes); Chlorobium ferrooxidans DSM 13031 (3 genes); Chlorobaculum parvum NCIB 8327 (2 genes); Chloroherpeton thalassium ATCC 35110 (2 genes)

Regulated gene orthologs, most conserved first:
- metX (Homoserine O-acetyltransferase (EC 2.3.1.31)): 11 of 11 genomes (Clim_1824, Cpha266_1766, Cvib_1183, Paes_0730, Plut_0593, Ppha_0930, Cphamn1_0820, Cag_1206, CferDRAFT_1078, Cpar_0622, Ctha_1281)
- metY (O-acetylhomoserine sulfhydrylase (EC 2.5.1.49)): 10 of 11 genomes (Clim_1825, Cpha266_1767, Cvib_1184, Paes_0729, Plut_0592, Ppha_0929, Cphamn1_0819, CferDRAFT_1079, Cpar_0621, Ctha_1280)
- metI (Cystathionine gamma-lyase (EC 4.4.1.1)): 3 of 11 genomes (Plut_1548, Ppha_2110, CferDRAFT_0404)

Regulog: SAM - Chlorobiales
Biological process: Methionine biosynthesis
Effector: S-adenosylmethionine
Regulator family: RF00162
